# CDC42EP3
Organism: Homo sapiens
Identifier: Q9UKI2
Protein name: Cdc42 effector protein 3

Regulation collected from pathway and interaction resources:
1. AR (Androgen receptor) regulates transcription of CDC42EP3 [HTRIdb; PMID 20610535]
2. FOXP3 (Forkhead box protein P3) regulates transcription of CDC42EP3 [HTRIdb; PMID 20554955]
3. Binding partners, no direction known: CDC42 [HINT, HPRD, Lit-BM-17, SPIKE; PMID 10490598, 31478661, 9535835, 20936779, 16189514]; CDC42EP3 [HINT, HPRD; PMID 10490598, 16189514]; RHOQ [HPRD, Lit-BM-17; PMID 10490598]; UMPS [HPRD, SPIKE; PMID 16169070]

Intercellular roles and location: intracellular